Regulator: RB1CC1 (RB1 inducible coiled-coil 1)
Species: Homo sapiens
Database: CollecTRI2
Regulator class: candidate transcription cofactor
Content: signed links from curated resources and from text mining of abstracts (ExTRI2); counts in brackets are statements of an increase or a decrease

Activated targets (12):
- RPS6KB1 (ribosomal protein S6 kinase B1): ExTRI2 (2 up, 0 down); PMID 16865226
- CDKN1A (cyclin dependent kinase inhibitor 1A): ExTRI2 (6 up, 0 down); PMID 18285457, 16061648, 20614030
- WIPI1 (WD repeat domain, phosphoinositide interacting 1): ExTRI2; PMID 20639694
- VCL (vinculin): ExTRI2; PMID 32850845
- ZFYVE1 (zinc finger FYVE-type containing 1): ExTRI2; PMID 20639694
- MTOR (mechanistic target of rapamycin kinase): ExTRI2 (2 up, 0 down); PMID 16865226
- TP53 (tumor protein p53): ExTRI2; PMID 16061648
- RB1 (RB transcriptional corepressor 1): ExTRI2, TRRUST (16 up, 0 down); PMID 12095676, 14533007, 20614030, 11850849, 19437535, 16865226, 15375585, 12163359 and 2 more
- CDH1 (cadherin 1): ExTRI2; PMID 30180906
- CDKN2A (cyclin dependent kinase inhibitor 2A): ExTRI2, TRRUST (5 up, 0 down); PMID 21637919, 20614030
- INS (insulin): ExTRI2; PMID 37223013
- ULK1 (unc-51 like autophagy activating kinase 1): ExTRI2; PMID 32312983, 24070467

Repressed targets (9):
- TSC1 (TSC complex subunit 1): ExTRI2 (0 up, 2 down); PMID 16865226
- BAK1 (BCL2 antagonist/killer 1): ExTRI2; PMID 29150439
- SQSTM1 (sequestosome 1): ExTRI2; PMID 25625517
- CD274 (CD274 molecule): ExTRI2; PMID 33837850
- CCND1 (cyclin D1): ExTRI2 (0 up, 3 down); PMID 16061648
- PTK2B (protein tyrosine kinase 2 beta): ExTRI2 (0 up, 4 down); PMID 21602932, 33837850
- TBK1 (TANK binding kinase 1): ExTRI2 (2 up, 1 down); PMID 34226595, 37733921
- NUP62 (nucleoporin 62): ExTRI2 (0 up, 2 down); PMID 23633228, 37137886
- PTK2 (protein tyrosine kinase 2): ExTRI2 (0 up, 4 down); PMID 12221124, 23921130, 16061648

Targets with no sign in the literature, given a positive sign by the database's default rules (2):
- ATG13 (autophagy related 13): ExTRI2; PMID 22024743
- ZBTB38 (zinc finger and BTB domain containing 38): ExTRI2; PMID 30075197
